Possible Homo sapiens genes, matched automatically to the figure's text: WNT3A, WNT5A, CTNNB1

Caption: Summary of the dominant effects of WNT5A mutations on skeletal morphogenesis. The forelimb field is injected at stage 15 prior to budding. (A) Controls (empty plasmid, GFP or AlkPO4 virus) show flattened chondrocyte shape, hypertrophy and low proliferation in the diaphysis and elongation of the cartilage condensations in the proximo-distal axis. (B) wtWNT5A virus slightly altered chondrocyte flattening and increased proliferation in the diaphysis. Hypertrophy was present similar to controls. wtWNT5A increased JNK-PCP activity and blocked canonical WNT signaling. (C) In the presence of WNT5AC83S virus, chondrocytes were rounded and randomized which also correlated with a lack of elongation. The mutWNT5A was less effective at antagonizing the canonical pathway. Mutant WNT5A blocked hypertrophy leading to distortion of growth. Instead of elongating proximo-distally, cartilages grew in the perpendicular (AP and dorsi-ventral axes). AP, anterior-posterior; DVL, dishevelled; FZD, frizzled; LRP, low density lipoprotein receptor related protein; Pk, Prickle; Pr, proximal; Di, distal; r, radius; u, ulna.
Paper: Robinow syndrome skeletal phenotypes caused by the WNT5AC83S variant are due to dominant interference with chondrogenesis. Sarah J Gignac, et al. Hum Mol Genet. 2019 Jul 15;28(14):2395-2414. PMC6606851, F10
Pathway figure: Summary of the dominant effects of WNT5A mutations on skeletal morphogenesis
